Pathway figure: Ways in which LRRK2 and Alpha-synuclein act in PD
Paper: LRRK2 and α-Synuclein: Distinct or Synergistic Players in Parkinson’s Disease?. Darren M. O’Hara, et al. Front Neurosci. 2020;14:577. PMC7311858, FIGURE 1

Caption: Potential ways in which LRRK2 and α-synuclein act in PD. (A) LRRK2 and α-synuclein affect each other through a direct physical interaction. (B) LRRK2 and α-synuclein affect each other through an indirect physical interaction in which a mediator(s), such as a molecular chaperone(s), links the two proteins. (C) Both LRRK2 and α-synuclein act synergistically on targets within the same molecular pathway without interacting with each other. (D) LRRK2 and α-synuclein do not interact at all and each affect targets in distinct molecular pathways.
